COL3A1
Organism: Homo sapiens
Identifier: P02461
Protein name: Collagen alpha-1(III) chain

Regulation collected from pathway and interaction resources:
DDR1 (Epithelial discoidin domain-containing receptor 1) acts on COL3A1 [DIP, HPRD, PhosphoPoint; PMID 22483115, 9659900]
COLGALT1 (Procollagen galactosyltransferase 1) activates COL3A1 [SIGNOR; PMID 19075007]
COLGALT2 (Procollagen galactosyltransferase 2) activates COL3A1 [SIGNOR; PMID 19075007]
DDR2 (Discoidin domain-containing receptor 2) acts on COL3A1 [HPRD, PhosphoPoint; PMID 9659899]
MMP1 (Interstitial collagenase) inhibits COL3A1 [SIGNOR; PMID 17318226]
VWF (von Willebrand factor) acts on COL3A1 [Cellinker; PMID 19286885]
Signalling regulators without a cited paper, each activates COL3A1: EDN1, EDNRA [Wang]
AR (Androgen receptor) regulates transcription of COL3A1 [HTRIdb; PMID 20610535]
CEBPA (CCAAT/enhancer-binding protein alpha) represses transcription of COL3A1 [ExTRI, GEREDB, NTNU.Curated; PMID 8206947]
FOSB (Protein FosB) induces transcription of COL3A1 [ExTRI, NTNU.Curated; PMID 1903195]
SMAD3 (SMAD family member 3) induces transcription of COL3A1 [RegNetwork, TFactS, TRED, DoRothEA confidence A; PMID 11279127]
SMAD7 (SMAD family member 7) represses transcription of COL3A1 [TFactS; PMID 11279127]
hsa-miR-29a-3p targets the mRNA of COL3A1 [miRTarBase, miRecords; PMID 22745231, 26199111, 31694982, 20201077]
hsa-miR-29b targets the mRNA of COL3A1 [miRTarBase, miRecords; PMID 20657750, 22745231, 20201077]
hsa-miR-29c targets the mRNA of COL3A1 [miR2Disease, miRTarBase, miRecords; PMID 18390668, 22745231, 26453978]
hsa-let-7b-5p targets the mRNA of COL3A1 [miRTarBase; PMID 22995917]
hsa-miR-143 targets the mRNA of COL3A1 [miRTarBase; PMID 24283360]
hsa-miR-200b* targets the mRNA of COL3A1 [ncRDeathDB; PMID 25228082]
hsa-miR-200b-3p targets the mRNA of COL3A1 [ncRDeathDB; PMID 25228082]
hsa-miR-767-5p targets the mRNA of COL3A1 [miRTarBase; PMID 22745231]
Cleavage at Gly774 by MMP1 [SIGNOR; PMID 17318226]
Binding partners, no direction known: COL3A1 [DIP, HINT; PMID 23001006, 18805790, 19011090, 23132862, 30078642]; FGF7 [HPRD, SPIKE; PMID 11973338, 16189514]; PCOLCE [HINT, HPRD; PMID 30078642, 12105202]; SPARC [DIP, HINT, HPRD, InnateDB, Lit-BM-17, SPIKE; PMID 19011090, 2745554, 16189514]

Intercellular roles and location: cell surface ligand, ecm, extracellular, intracellular, ligand regulator, secreted